Class: enzyme

Ligands:
GSK8814 (inhibitor, inhibition; pIC50 7.7; human; PMID 27530368)
compound 23 [PMID: 31398032] (inhibitor, inhibition; pIC50 6.3; human; PMID 31398032)

Target: ATPase family AAA domain containing 2B
Family: ATPases
Genes: human ATAD2B; mouse Atad2b; rat Atad2b